# CcpA regulon

Organism: Staphylococcus capitis SK14
Source: RegPrecise 3
Regulator type: Transcription factor
Regulation mode: repressor (activator)
Size: 79 genes in 54 operons
Method: comparative genomics reconstruction; positions are relative to the first gene's start codon

Regulated operons:
Operon SSP0207
  Site: ATGTTAGCGCTTACAC at -75 (score 4.7)
  SSP0207 (STACA0001_0466): major facilitator family sugar transporter
Operon SE1944
  Site: ATTAAAGCGCTTTCTA at -267 (score 4.7)
  SE1944 (STACA0001_1120): putative glycosyltransferase
Operon SE0247
  Site: ATTAAAACGCTTTCAT at -61 (score 4.9)
  SE0247 (STACA0001_0048): major myo-inositol transporter IolT
Operon sdhC-sdhA-sdhB
  Site: GTGGAAGCGTTTTCTA at -286 (score 4.4)
  sdhC (STACA0001_2159): succinate dehydrogenase cytochrome b subunit
  sdhA (STACA0001_2160): succinate dehydrogenase flavoprotein subunit
  sdhB (STACA0001_2161): succinate dehydrogenase iron-sulfur protein subunit
Operon scrR
  Site: TTTAAAGCGATTACAT at -67 (score 4.7)
  scrR (STACA0001_2124): sucrose operon repressor
Operon scrA
  Sites: TTGGAACCGGTTACAA at -63 (score 4.4); ATGGAACCGGTTTCTA at -34 (score 4.2)
  scrA (STACA0001_1097): PTS system sucrose-specific IIBC component
Operon araB
  Site: TTGAAAGCCCTATCAT at -81 (score 4.6)
  araB (STACA0001_1147): putative L-ribulokinase
Operon aldA
  Site: AAGTAAACGTTTACAT at -85 (score 5)
  aldA (STACA0001_0986): aldehyde dehydrogenase
Operon ald
  Site: ATGATTGCGCTTTCAA at -52 (score 4.6)
  ald (STACA0001_0602): alanine dehydrogenase
Operon acuA-acuC
  Site: ATGAAATCGCTTTCTT at -154 (score 4.9)
  acuA (STACA0001_0627): acetoin utilization protein AcuA
  acuC (STACA0001_0628): acetoin utilization protein AcuC
Operon acsA
  Site: AAGAAAGCGATTTCAT at -35 (score 4.9)
  acsA (STACA0001_0626): acetyl-CoA synthetase
Operon aapA
  Site: AAGAAAACGCTTTCAT at -45 (score 5.1)
  aapA (STACA0001_1050): D-serine/D-alanine/glycine transporter
Operon gltS
  Site: TTTATAACGCTTACAT at -75 (score 4.5)
  gltS (STACA0001_1139): sodium/glutamate symporter
Operon glpF-glpK
  Site: TTGACAACGCTTACAA at -132 (score 4.7)
  glpF (STACA0001_1544): glycerol uptake facilitator
  glpK (STACA0001_1545): glycerol kinase
Operon fruR-fruB-fruA
  Site: ATGTAAGCGCACTCAT at -46 (score 4.3)
  fruR (STACA0001_0331): transcription repressor of fructose operon, DeoR family
  fruB (STACA0001_0330): fructose 1-phosphate kinase
  fruA (STACA0001_0329): PTS system fructose-specific IIABC component
Operon fbp
  Site: ATGTAAGCGCATTACT at -66 (score 4)
  fbp (STACA0001_0995): fructose-bisphosphatase
Operon fbaA
  Site: ATGAATGCGGTTGCAA at -144 (score 4.3)
  fbaA (STACA0001_0829): fructose-1,6-bisphosphate aldolase
Operon citZ-citC
  Site: GTGAAAGCCATTTCAT at -43 (score 4.4)
  citZ (STACA0001_0589): citrate synthase
  citC (STACA0001_0588): isocitrate dehydrogenase
Operon citM
  Site: TGGAAAGCGCTTACAA at -151 (score 4.7)
  citM (STACA0001_1804): citrate/H+ symporter, CitMHS family
Operon citB
  Site: AATAAAGCGTTTTCTA at -103 (score 4.4)
  citB (STACA0001_1597): aconitate hydratase
Operon ccpA
  Site: AATGAAACGCTTACAA at -26 (score 4.3)
  ccpA (STACA0001_0629): catabolite control protein A
Operon arcA-arcB-arcD-arcC-arcR
  Site: ATGAAAtCGCTTTCAa at -93 (score 5.1)
  arcA (STACA0001_1845): arginine deiminase
  arcB (STACA0001_1844): ornithine carbamoyltransferase
  arcD (STACA0001_1843): arginine/ornithine antiporter
  arcC (STACA0001_1842): carbamate kinase
  arcR (STACA0001_1841): transcription regulator of arginine catabolism, Crp/Fnr family
Operon arg
  Site: ATGCAAGCGTATACAT at -51 (score 4.6)
  arg (STACA0001_0865): arginase
Operon lip
  Site: TTGGAAACGCTTTCTG at -170 (score 4.2)
  lip (STACA0001_0084): triacylglycerol lipase precursor
Operon kbl
  Site: ATGATAAGGCTTTCAT at -73 (score 4.6)
  kbl (STACA0001_0483): 2-amino-3-ketobutyrate coenzyme A ligase
Operon hutH
  Site: ATGAAAACGTATACTT at -57 (score 4.6)
  hutH (STACA0001_1368): histidine ammonia-lyase
Operon gudP
  Site: TTGTAACCGTTTTCGC at -166 (score 4)
  gudP (STACA0001_1003): glucarate transporter
Operon gudB
  Sites: TTGTAAACCCTTTAAA at -84 (score 4.5); TTGAAAGCGAAATCAT at -41 (score 4.3)
  gudB (STACA0001_0168): NAD-specific glutamate dehydrogenase
Operon gntR-gntK-gntP
  Site: AAGAAAGCGCTTGCAA at -83 (score 4.7)
  gntR (STACA0001_1009): gluconate operon transcriptional repressor
  gntK (STACA0001_1010): gluconokinase
  gntP (STACA0001_1011): gluconate permease
Operon glvR
  Site: TAGTAAACGCTTACAT at -115 (score 5)
  glvR (STACA0001_1165): transcriptional regulator of maltose utilization, RpiR family
Operon glvC
  Site: ATGTAAGCGTTTACTA at -113 (score 5)
  glvC (STACA0001_1166): maltose-specific enzyme IICB of PTS system
Operon pckA
  Site: ATGTAAAGGCTTACAT at -44 (score 5)
  pckA (STACA0001_0678): phosphoenolpyruvate carboxykinase
Operon nupC
  Site: ATGTTAGCGCGTTCAT at -61 (score 4.3)
  nupC (STACA0001_0514): pyrimidine nucleoside transporter
Operon mvaS
  Site: TGTAAAACGCTTACAT at -121 (score 4.3)
  mvaS (STACA0001_0950): 3-hydroxy-3-methylglutaryl CoA synthase
Operon mvaA
  Site: ATGTAAGCGTTTTACA at -137 (score 4.3)
  mvaA (STACA0001_0951): hydroxymethylglutaryl-CoA reductase
Operon mqo
  Site: TAGAAAGCGCTTTAAT at -93 (score 4.7)
  mqo (STACA0001_1121): malate:quinone oxidoreductase
Operon manR
  Site: TAGTAAGCGTTTTCCT at -48 (score 4.5)
  manR (STACA0001_1505): antiterminator for mannose operon, BglG family
Operon manP-manA
  Site: TTGAATACGCTTACAC at -40 (score 4.6)
  manP (STACA0001_1506): PTS system mannose-specific EIIBCA component
  manA (STACA0001_1507): mannose-6-phosphate isomerase, class I
Operon SA0184-murQ-murT-murR
  Site: TTGTAAACGTTTAATA at -63 (score 4.5)
  SA0184 (STACA0001_1175): hypothetical protein
  murQ (STACA0001_1174): N-acetylmuramic acid 6-phosphate etherase
  murT (STACA0001_1173): predicted N-acetylmuramate PTS system, IIBC components
  murR (STACA0001_1172): predicted N-acetylmuramate-6-phosphate-responsive transcriptional regulator, RpiR family
Operon rocA
  Site: ATGTAAGCGATTGCAA at -128 (score 4.7)
  rocA (STACA0001_0943): 1-pyrroline-5-carboxylate dehydrogenase
Operon rocD
  Site: TTGTAAGGGCTTTCAA at -184 (score 4.9)
  rocD (STACA0001_0169): ornithine aminotransferase
Operon rbsU-rbsD-rbsK
  Site: GTGTAAGCGTATACAG at -84 (score 4)
  rbsU (STACA0001_0973): ribose transporter RbsU
  rbsD (STACA0001_0974): ribose permease
  rbsK (STACA0001_0975): ribokinase
Operon putP
  Site: GAGTAAGCGCTTTCTA at -134 (score 4.5)
  putP (STACA0001_1955): high affinity proline permease
Operon putA
  Site: ATGTAAACGCTTTCTC at -81 (score 4.7)
  putA (STACA0001_0658): proline dehydrogenase
Operon ptaA-SE1402
  Sites: AATAAAACGTTTACAT at -168 (score 4.6); ATGAAAAGCATTTCAA at -48 (score 4.3)
  ptaA (STACA0001_0618): PTS system N-acetylglucosamine-specific IIBC component
  SE1402 (STACA0001_0617): hypothetical hydrolase
Operon pfoR-sdaAB-sdaAA
  Sites: ATAATAGCGTTTACAT at -221 (score 4.2); TTGAAATCGCTTTCTT at -68 (score 4.8)
  pfoR (STACA0001_0978): rputative PTS transporter
  sdaAB (STACA0001_0979): L-serine dehydratase beta chain
  sdaAA (STACA0001_0980): L-serine dehydratase alpha chain
Operon pfkA-pykA
  Site: TTTAAAACGTTTACAT at -107 (score 4.8)
  pfkA (STACA0001_0592): 6-phosphofructokinase
  pykA (STACA0001_0591): pyruvate kinase
Operon SAS074
  Site: TTGAAAACGATTTCAA at -62 (score 5)
  SAS074 (STACA0001_1305): hypothetical protein
Operon STACA0001_1171
  Site: GTGTAATCGATTTCAT at -119 (score 4.5)
  STACA0001_1171: probable amino-acid or metabolite transporter
Operon SA2105
  Site: TTGTAAGCGTTTTCTA at -131 (score 5)
  SA2105 (STACA0001_1178): hypothetical protein
Operon SA1975-SA1974-SA1973
  Site: TTGAAATCGTTTTCAA at -131 (score 5)
  SA1975 (STACA0001_1306): predicted membrane-bound hydrolase
  SA1974 (STACA0001_1307): UDP-N-acetylglucosamine pyrophosphorylase
  SA1973 (STACA0001_1308): hemolysin III
Operon SA1162
  Site: ATGAAAGCGCTTGCTT at -30 (score 4.8)
  SA1162 (STACA0001_1569): hypothetical protein
Operon SA0873
  Site: AAGTAACGGTTTTCAA at -62 (score 4.4)
  SA0873 (STACA0001_0121): DJ-1/PfpI family protein
Operon SA0511
  Site: AAGAAAGCGCTTTTAT at -98 (score 4.4)
  SA0511 (STACA0001_0477): uncharacterized epimerase/dehydratase

Biological process: Carbon catabolism
Effector: HPr, phosphocarrier protein; Fructose-1,6-diphosphate
Regulator family: LacI
Regulator locus tag: STACA0001_0629
Regulog: CcpA - Staphylococcaceae
